GlcNAc-(1->4)-MurNAc(oyl-L-Ala-gamma-D-iGln-L-Lys-(Gly)3-D-Ala-D-Ala)-diphosphoundecaprenol (cpd23311) in ModelSEED biochemistry

formula C100H164N12O28P2, charge -2, mass 2044.0; SMILES CC(=O)N[C@H]1[C@H](O[C@H]2[C@H](O[C@H](C)C(=O)N[C@@H](C)C(=O)N[C@H](CCC(=O)N[C@@H](CCCCNC(=O)CNC(=O)CNC(=O)C[NH3+])C(=O)N[C@H](C)C(=O)N[C@H](C)C(=O)[O-])C(N)=O)[C@@H](NC(C)=O)[C@@H](OP(=O)([O-])OP(=O)([O-])OC/C=C(/C)CC/C=C(/C)CC/C=C(/C)CC/C=C(/C)CC/C=C(/C)CC/C=C(/C)CC/C=C(/C)CC/C=C(/C)CC/C=C(\C)CC/C=C(\C)CCC=C(C)C)O[C@@H]2CO)O[C@H](CO)[C@@H](O)[C@@H]1O; InChIKey IHRUXPZJMOQNMD-JUFGKSSKSA-L

Synonyms: N-acetyl-muramoyl-(pentapeptide)-(glycyl)3-N-acetylglucosamine-diphosphoundecaprenol; N-acetylmuramoyl-L-alanyl-D-isoglutaminyl-L-lysyl-(N6-triglycyl)-D-alanyl-D-alanine-diphosphoundecaprenyl-N-acetylglucosamine; MurNAc-L-Ala-D-isoglutaminyl-L-Lys-(N6-tri-Gly)-D-Ala-D-Ala-diphospho-ditrans,octacis-undecaprenyl-GlcNAc; N-acetylmuramoyl-L-alanyl-D-isoglutaminyl-L-lysyl-(glycyl)3-D-alanyl-D-alanine-diphosphoundecaprenyl-N-acetylglucosamine; Und-PP-[beta-D-GlcNAc-(1->4)]-MurNAc-L-Ala-gamma-D-iGln-[N6-(Gly3)]-L-Lys-D-Ala-D-Ala; ditrans,octacis-undecaprenyldiphospho-N-acetyl-(N-acetylglucosaminyl)muramoyl-L-alanyl-gamma-D-isoglutaminyl-L-lysyl-(glycyl)3-D-alanyl-D-alanine; undecaprenyl-pyrophosphoryl-MurNAc-(pentapeptide)-(glycyl)3-N-acetylglucosamine

MetaCyc CPD-12243

Formed in:
- GlcNAc-(1->4)-MurNAc(oyl-L-Ala-gamma-D-iGln-L-Lys-(Gly)-D-Ala-D-Ala)-diphosphoundecaprenol + 2 Charged-GLY-tRNAs <=> GlcNAc-(1->4)-MurNAc(oyl-L-Ala-gamma-D-iGln-L-Lys-(Gly)3-D-Ala-D-Ala)-diphosphoundecaprenol + 2 GLY-tRNAs (rxn21615, EC 2.3.2.17)
Consumed in:
- GlcNAc-(1->4)-MurNAc(oyl-L-Ala-gamma-D-iGln-L-Lys-(Gly)3-D-Ala-D-Ala)-diphosphoundecaprenol + 2 Charged-GLY-tRNAs <=> GlcNAc-(1->4)-MurNAc(oyl-L-Ala-gamma-D-Glu-L-Lys-(Gly)5-D-Ala-D-Ala)-diphosphoundecaprenol + 2 GLY-tRNAs (rxn21616, EC 2.3.2.18)